FGA: innate immunity interactions
Curated in InnateDB. Organism: Homo sapiens.

- Complex of 103 interactors (physical association). anti bait coimmunoprecipitation, peripheral blood, PMID 22278372
- FGA interacts with SPARC (physical association). surface plasmon resonance, PMID 16263253